Regulon: NsrR2 regulon
Species: Methylotenera mobilis JLW8
Database: RegPrecise 3
Biological process: Nitrosative stress response
Effector: Nitric oxide
Regulator family: Rrf2
Regulator locus tag: Mmol_1062
Regulog: NsrR2 - Various betaproteobacteria
Regulator type: Transcription factor
Regulation mode: repressor
Size: 2 genes in 2 operons
Method: comparative genomics reconstruction; positions are relative to the first gene's start codon

Regulated operons:
Operon hmp
  Site: GTAGCATTTTAAATGCAAC at -36 (score 5.5)
  hmp (Mmol_1063): Flavohemoprotein (Hemoglobin-like protein) (Flavohemoglobin) (Nitric oxide dioxygenase) (EC 1.14.12.17)
Operon nsrR
  Site: GTTGCATATTAAATGCAAC at -41 (score 6)
  nsrR (Mmol_1062): Nitrite-sensitive transcriptional repressor NsrR
